Tanaproget (USAN/INN)
KEGG drug D06003

Properties:
* Formula: C16H15N3OS
* Exact mass: 297.0936
* Mol weight: 297.38

Efficacy:
* Contraceptive (oral), Progesterone receptor agonist

Targets:
* NR3C3 (PGR)

Pathways of the targets:
* Oocyte meiosis (hsa04114)
* Progesterone-mediated oocyte maturation (hsa04914)
* Estrogen signaling pathway (hsa04915)

Classification:
* Target-based classification of drugs > Nuclear receptors > Estrogen like receptors > 3-Ketosteroid receptor > NR3C3 (PGR)

Cross-references:
* CAS: 304853-42-7
* PubChem: 47207661
* PDB-CCD: T98[PDBj]
* LigandBox: D06003
